Beyond DNA repair and chromosome instability—Fanconi anaemia as a cellular senescence-associated syndrome
Beyond DNA repair and chromosome instability—Fanconi anaemia as a cellular senescence-associated syndrome. Anne Helbling-Leclerc, et al. Cell Death Differ. 2021 Apr;28(4):1159-1173. PMC8026967, F5

Fanconi anaemia cells are hypersensitive to multiple endogenous and exogenous stresses. The FANC pathway deficiency and impaired alternative roles of the FANC actors lead to persistent DDR activation and consequent stress pathway activation (p53/p21, p16, NF-κB, p38/MAPKs) and cell cycle arrest. The impaired DNA repair, accumulating defective mitochondria, elevated ROS levels and persistent inflammation factors (TNFα and TGF-β) contribute to exacerbate the stress pathway activation. This metabolic event leads to the pre-senescent status of FA cells, which could explain development defects, cancer predisposition and bone marrow failure observed in this disease (“dark side of senescence”).
